# LexA regulon

Organism: Lactobacillus delbrueckii subsp. bulgaricus ATCC BAA-365
Source: RegPrecise 3
Regulator type: Transcription factor
Regulation mode: repressor
Size: 5 genes in 4 operons
Method: comparative genomics reconstruction; positions are relative to the first gene's start codon

Regulated operons:
Operon uvrB-uvrA
  Site: TAGAATCTATGTTCGG at -64 (score 4.1)
  uvrB (LBUL_0549): Excinuclease ABC, subunit B
  uvrA (LBUL_0550): Excinuclease ABC, subunit A
Operon LJ1544
  Sites: TCGAATACTCGTTCGT at -71 (score 4.4); ACAAACAGGCGTTCGA at -44 (score 4.4)
  LJ1544 (LBUL_1313): hypothetical protein
Operon lexA
  Site: TAGAACGCCCGTTTGC at -85 (score 4.1)
  lexA (LBUL_1265): SOS-response regulator and protease LexA, LexA family (EC 3.4.21.88)
Operon recA
  Site: TTGAACGTTAGTTCGG at -84 (score 4.1)
  recA (LBUL_0535): DNA recombinase A

Biological process: SOS response
Effector: DNA damage
Regulator family: LexA
Regulator locus tag: LBUL_1265
Regulog: LexA - Lactobacillaceae
